# Myod1-Tcf3 complex

Organism: Mus musculus
Source: CORUM
Purification: electrophoretic mobility shift assay
Reference: PMID 15719023

Subunits (2):
- Myod1 (myogenic differentiation 1): Myoblast determination protein 1
- Tcf3 (transcription factor 3): Transcription factor E2-alpha

Functions: regulation of RNA biosynthetic process; regulation of transcription, DNA-templated; DNA binding; skeletal muscle tissue development
